A biochemical reaction

Equation
2-Deoxy-5-keto-D-gluconic acid 6-phosphate <=> 3-Oxopropanoate + Glycerone phosphate

Compounds
- Glycerone phosphate (C00111, C3H7O6P)
- 3-Oxopropanoate (C00222, C3H4O3)
- 2-Deoxy-5-keto-D-gluconic acid 6-phosphate (C06893, C6H11O9P)

Substrate-product pairs
- Glycerone phosphate / 2-Deoxy-5-keto-D-gluconic acid 6-phosphate (RC00603)
- 3-Oxopropanoate / 2-Deoxy-5-keto-D-gluconic acid 6-phosphate (RC00721)

Pathways
- Inositol phosphate metabolism (map00562)
- Metabolic pathways (map01100)
- Microbial metabolism in diverse environments (map01120)

Name of this reaction: 2-deoxy-5-keto-D-gluconic acid 6-phosphate dihydroxyacetone phosphate-lyase
KEGG reaction R05378

Enzymes
- 5-dehydro-2-deoxyphosphogluconate aldolase (EC 4.1.2.29)

Orthologs
- 6-phospho-5-dehydro-2-deoxy-D-gluconate aldolase (iolJ, K03339)

Comment
- Ref: 1. Microbiology(1994) vol.140 2289-2298
- Ref: 2. J Biol Chem. (1971) 246(18):5662-75

Cross-references
- RHEA: 13180
